Schematic representation of TNFA signaling regulation by resveratrol in DPSCs
Resveratrol represses tumor necrosis factor α/c-Jun N-terminal kinase signaling via autophagy in human dental pulp stem cells. Feng-Ming Wang, et al. Arch Oral Biol. ;97:116-121. PMC6927335, F4

Schematic representation of TNFα signaling regulation by resveratrol in DPSCs. Resveratrol suppresses the TNFα-JNK pathway, perhaps by activating autophagy. Decreased JNK activation leads to down-regulation of the TNFα-induced expression of inflammatory response genes, such as IL6 and IL8.

Automatic matches of the figure's words to Homo sapiens gene names (unchecked): TNF, CHUK, IKBKG, IKBKB, MAPK14, MAPK3, MAPK8, MAPK11, MAPK13, MAPK12, MAPK1, MAPK9, MAPK10, MAK, CXCL8, IL6, NFKB1, NFKB2, REL, RELA, RELB, FOS, FOSB, FOSL2, JUN, JUNB, FOSL1, JUND
